Reaction: 1-18:2(9Z,12Z)-2-lysophosphatidylethanolamine + (9Z,12Z,15Z)-octadecatrienoyl-CoA = Phosphatidylethanolamine(18:2(9Z,12Z)/18:3(9Z,12Z,15Z)) + CoA
Not balanced or not checked.
Compounds:
- 1-18:2(9Z,12Z)-2-lysophosphatidylethanolamine (MNXM1091656; biggM:1agpe182)
- (9Z,12Z,15Z)-octadecatrienoyl-CoA (MNXM1104785; chebi:74034), C39H60N7O17P3S, charge -4, SMILES CC/C=C\C/C=C\C/C=C\CCCCCCCC(=O)SCCNC(=O)CCNC(=O)[C@H](O)C(C)(C)COP(=O)([O-])OP(=O)([O-])OC[C@H]1O[C@@H](N2C=NC3=C2N=CN=C3N)[C@H](O)[C@@H]1OP(=O)([O-])[O-]
- Phosphatidylethanolamine(18:2(9Z,12Z)/18:3(9Z,12Z,15Z)) (MNXM1093893; biggM:pe182n6183n3)
- CoA (MNXM727276; chebi:57287), C21H32N7O16P3S, charge -4, SMILES CC(C)(COP(=O)([O-])OP(=O)([O-])OC[C@H]1O[C@@H](N2C=NC3=C2N=CN=C3N)[C@H](O)[C@@H]1OP(=O)([O-])[O-])[C@@H](O)C(=O)NCCC(=O)NCCS

The same reaction in each source database:
- BiGG: Coenzyme A + Phosphatidylethanolamine(18:2(9Z,12Z)/18:3(9Z,12Z,15Z)) = Alpha-Linolenoyl-CoA + 1-18:2(9Z,12Z)-2-lysophosphatidylethanolamine

Names: 2-lysophosphatidylethanolamine O-acyl transferase (18:2(9Z,12Z)/18:3(9Z,12Z,15Z))

Source identifiers: BiGG LPEAT_LNA_ALNA_sn2_c
MetaNetX MNXR159382
